# L10_leader regulon

Organism: Clostridium sp. L2-50
Source: RegPrecise 3
Regulator type: RNA regulatory element
Size: 2 genes in 1 operons
Method: comparative genomics reconstruction; positions are relative to the first gene's start codon

Regulated operons:
Operon rplJ-rplL
  Element: TATCCCCCGATGAAC... at -192 (score 85)
  rplJ (CLOL250_01641): LSU ribosomal protein L10p (P0)
  rplL (CLOL250_01642): LSU ribosomal protein L7/L12 (P1/P2)

Biological process: Ribosome biogenesis
Regulator family: RF00557
Regulog: L10_leader - Clostridiaceae
